Curated chemical-gene interactions, Comparative Toxicogenomics Database
Organism: Mus musculus

Interactions in context:
- the compound inhibits the reaction [APC protein affects the abundance of Malondialdehyde] (PMID 15063141)

Effects on cell and tissue processes:
- the compound inhibits the reaction [[APC protein affects lipid catabolic process] which affects the abundance of Malondialdehyde], in Intestines (PMID 15063141)
- the compound inhibits the reaction [APC protein affects metallopeptidase activity], in Intestines (PMID 15063141)

Compound: bis(2-guanidinoethyl)disulfide (MeSH C014363)
